Acvr2b+Acvrl1
Organism: Mus musculus

Ligands in cell-cell communication lists:
- Bmp10 (Bone morphogenetic protein 10): listed by LIANA mouse consensus
- Gdf2 (Growth/differentiation factor 2): listed by LIANA mouse consensus